Tequatrovirus homing endonuclease
KEGG ortholog K27718
